Possible Homo sapiens genes, matched automatically to the figure's text: MTPN, IGLV2-23, IGLV2-11, IGLV2-18, IGLV2-14, IGLV2-8, SRI, IGLV2-33

Caption: Known heterologous reactions leading to the production of liquiritigenin (white circular node). Squares represent reactions and circular nodes represent molecules. Dark green nodes are present in the host organism, E. coli K-12, light green can be produced via enzyme catalyzed reactions and red ones cannot. Liquiritigenin, a highly selective estrogen receptor β agonist, is represented by the white node v1. Side products not consumed in this pathway are not represented for simplicity. Four pathways lead from the host compounds to the production of the target molecule, one for instance is the pathway involving reactions R1, R2, R4, R7. Legend: v1: liquiritigenin, v2: ATP, v3: NADH, v4: NADPH, v5: NADP+, v6: oxygen, v7: CoA, v8: acetate, v9: H+, v10: L-tyrosine, v11: malonyl-CoA, v12: 4-hydroxybenzoate, v13: trans-cinnamate, v14: p-coumaroyl-CoA, v15: cinnamoyl-CoA, v16: 4-coumarate, v17 isoliquiritigenin, v18: cinnamaldehyde, v19: 3-(4-hydroxyphenyl)lactate, v20: 4-hydroxycinnamyl aldehyde.
Paper: Enumerating metabolic pathways for the production of heterologous target chemicals in chassis organisms. Pablo Carbonell, et al. BMC Syst Biol. 2012;6:10-10. PMC3311073, F1
Pathway figure: Known heterologous reactions leading to the production of liquiritigenin (white circular node)
